(4S)-2-acetyl-3,4,8,10,11,12-hexahydroxy-1,4-dihydrotetracen-1-one (cpd24316) in ModelSEED biochemistry

formula C20H12O8, charge -2, mass 382.0; SMILES CC(=O)C1=C([O-])[C@@H](O)c2cc3cc4cc(O)cc(O)c4c([O-])c3c(O)c2C1=O; InChIKey LFWFYKQYOBSMSB-INIZCTEOSA-L

MetaCyc CPD-14359

Formed in:
- CPD-14358 <=> H+ + (4S)-2-acetyl-3,4,8,10,11,12-hexahydroxy-1,4-dihydrotetracen-1-one + Polyketide-ACP-Proteins (rxn23637)
Consumed in:
- 2 NADPH + O2 + 3 H+ + (4S)-2-acetyl-3,4,8,10,11,12-hexahydroxy-1,4-dihydrotetracen-1-one => H2O + 2 NADP + 4-demethylpremithracinone (rxn23638)